Important roles of P2Y receptors in the inflammation and cancer of digestive system
Important roles of P2Y receptors in the inflammation and cancer of digestive system. Han-Xing Wan, et al. Oncotarget. 2016 May 10;7(19):28736-28747. PMC5053759, F2

Stimulation of Gq/G11-coupled P2Y receptor subtypes (P2Y1, P2Y2, P2Y4, P2Y6 and P2Y11) activates PLC/IP3pathway to induce intracellular calcium release from the endoplasmic reticulum (ER). An increase in intracellular calcium concentrations would increase the proliferation or apoptosis of different digestive cancer cells.

Text mining of the figure suggests these Homo sapiens genes: MPEG1, P2RY1, S100A10, ENDOU, EXOSC6
